Ptpn1 (MGI:MGI:97805)
GO-CAM causal activity model. Organism: Mus musculus.

Annotated activities:
- Ptpn1 acts causally upstream of or within protein dephosphorylation [PMID 15632081]
- Ptpn1 acts causally upstream of or within insulin receptor signaling pathway [PMID 15632081]
Other statements:
- Ptpn1 (part of protein-containing complex) [PMID 28246125]